GlcN increases the flux toward apoptosis versus inflammation (anti-apoptotic) in combination treatment with TRAIL
Glucosamine Enhances TRAIL-Induced Apoptosis in the Prostate Cancer Cell Line DU145. Chao Sun, et al. Medicines (Basel). 2019 Dec;6(4):104. PMC6963486, F5

GlcN increases the flux toward apoptosis versus inflammation (anti-apoptotic) in combination treatment with TRAIL. The addition of GlcN/TRAIL increases overall caspase levels and activates molecules associated with the intrinsic apoptotic pathway (i.e., SMAC and cytochrome C). GlcN/TRAIL also reduces inflammatory pathways by reducing NF-kB levels which are typically stimulated by TRAIL treatment alone.

Possible Homo sapiens genes, matched automatically to the figure's text: FADD, CASP8, NFKB2
